Ortholog: WASH complex subunit 4
KEGG ortholog K18465
Symbol: WASHC4, MRT43, SWIP

## Pathways
- Endocytosis (map04144)

## Diseases
- Autosomal recessive intellectual developmental disorder (H00768)

## Functional classification
- KEGG Orthology (KO) > Brite Hierarchies > Protein families: genetic information processing > Membrane trafficking
- Membrane trafficking > Protein recycling > Others > WASH complex

## Genes in model organisms
- Homo sapiens (human): WASHC4
- Mus musculus (house mouse): Washc4
- Drosophila melanogaster (fruit fly): SWIP
- Caenorhabditis elegans (nematode): Y53F4B.21
- Rattus norvegicus (rat): Washc4
- Danio rerio (zebrafish): washc4
- Oryza sativa japonica (Japanese rice): 4340043

## Cross-references
- TC: 9.A.3.1.2

## References
- Derivery E et al. The Arp2/3 activator WASH controls the fission of endosomes through a large multiprotein complex. Dev Cell 17:712-23 (2009) doi:10.1016/j.devcel.2009.09.010
